EC 4.1.3.35: (1-hydroxycyclohexan-1-yl)acetyl-CoA lyase (BRENDA)
Reaction: (1-Hydroxycyclohexan-1-yl)acetyl-CoA = acetyl-CoA + cyclohexanone
Class: Lyases > Carbon-carbon lyases > Oxo-acid-lyases

Ougham, H.J.; Trudgill, P.W. Metabolism of cyclohexaneacetic acid and cyclohexanebutyric acid by Arthrobacter sp. strain CA1 (1982), J. Bacteriol., 150, 1172-1182.
Organisms: Arthrobacter sp., Arthrobacter sp. CA1
Natural substrates and products: (1-hydroxycyclohexan-1-yl)acetyl-CoA -> acetyl-CoA + cyclohexanone [Arthrobacter sp., Arthrobacter sp. CA1]
pH optimum: 8 (assay at) [Arthrobacter sp.]
Temperature optimum: 30 °C (assay at) [Arthrobacter sp.]
Stability: increasingly unstable upon further purification [Arthrobacter sp.]
Purification: partial [Arthrobacter sp.]